PaaR regulon
Burkholderia sp. 383, RegPrecise 3

Biological process: Phenylacetic acid degradation
Effector: Phenylacetyl-CoA
Regulator family: TetR
Regulator locus tag: Bcep18194_A3423
Regulog: PaaR - Burkholderia
Regulator type: Transcription factor
Regulation mode: repressor
Size: 16 genes in 4 operons
Method: comparative genomics reconstruction; positions are relative to the first gene's start codon

Regulated operons:
- paaH-paaK2-paaF2. Site: ATATACCGACCGGTCGGTTTAT at -60 (score 6.3). Genes: paaH (Bcep18194_B1317): 3-hydroxybutyryl-CoA dehydrogenase (EC 1.1.1.157); paaK2 (Bcep18194_B1318): Phenylacetate-coenzyme A ligase (EC 6.2.1.30); paaF2 (Bcep18194_B1319): Enoyl-CoA hydratase (EC 4.2.1.17).
- paaZ-paaJ-paaF-paaY-paaK. Site: TCCGACCAACCGGTCGGTTAAT at -63 (score 6.4). Genes: paaZ (Bcep18194_A3630): Aldehyde dehydrogenase (EC 1.2.1.3), PaaZ; paaJ (Bcep18194_A3629): Beta-ketoadipyl CoA thiolase (EC 2.3.1.-); paaF (Bcep18194_A3628): Enoyl-CoA hydratase (EC 4.2.1.17); paaY (Bcep18194_A3627): thioesterase superfamily protein; paaK (Bcep18194_A3626): Phenylacetate-coenzyme A ligase (EC 6.2.1.30).
- paaG. Site: ATTAACCGACCGGTTGGTCGGA at -88 (score 6.6). Genes: paaG (Bcep18194_A3631): Enoyl-CoA hydratase (EC 4.2.1.17).
- paaA-paaB-paaC-paaD-paaE-paaW-paaR. Site: ATTAACCGACCGGTCGGTTGGT at -61 (score 7.1). Genes: paaA (Bcep18194_A3429): Phenylacetate-CoA oxygenase, PaaA subunit; paaB (Bcep18194_A3428): Phenylacetate-CoA oxygenase, PaaB subunit; paaC (Bcep18194_A3427): Phenylacetate-CoA oxygenase, PaaC subunit; paaD (Bcep18194_A3426): Phenylacetate-CoA oxygenase, PaaD subunit; paaE (Bcep18194_A3425): Probable phenylacetic acid degradation NADH oxidoreductase paaE (EC 1.-.-.-); paaW (Bcep18194_A3424): Protein of unknown function DUF3658/DUF1835; paaR (Bcep18194_A3423): Transcriptional regulator of phenylacetic acid degradation, TetR family.
